Organism: Mus musculus
Source: TRRUST v2
Content: regulatory links found by sentence-based text mining and checked by hand

Activated targets (1):
- Herpud1 (homocysteine-inducible, endoplasmic reticulum stress-inducible, ubiquitin-like domain member 1): PMID 16940180

Targets, direction not stated (1):
- Apoa4 (apolipoprotein A-IV): PMID 22209087

Transcription factor: Creb3 (cAMP responsive element binding protein 3)
